MNXR132227: reaction in the MetaNetX namespace

Reaction: [Isocitrate dehydrogenase (NADP+)] phosphate = [Isocitrate dehydrogenase (NADP+)] + phosphate
Not balanced or not checked.
Compounds:
- [Isocitrate dehydrogenase (NADP+)] phosphate (MNXM93063; keggC:C04564), C4H7N2O6P*2, charge 0, SMILES [*]NC(=O)[C@H](COP(=O)(O)O)NC([*])=O
- [Isocitrate dehydrogenase (NADP+)] (MNXM96158; keggC:C04125), C4H6N2O3*2, charge 0, SMILES [*]NC(=O)[C@H](CO)NC([*])=O
- phosphate (MNXM9; chebi:43474), HO4P, charge -2, SMILES [H]OP(=O)([O-])[O-]
EC numbers: 3.1.3

The same reaction in each source database:
- SABIO-RK 13674: [Isocitrate dehydrogenase (NADP+)] phosphate = Phosphate + [Isocitrate dehydrogenase (NADP+)]
